Regulator: CDC5
Species: Saccharomyces cerevisiae S288C
Database: Saccharomyces Genome Database
Regulator gene: YMR001C, polo kinase CDC5

Activated targets (1):
- CSE4 (YKL049C), centromeric DNA-binding histone H3-like protein CSE4: co-immunoprecipitation, mitotic metaphase; Western blot, mitotic metaphase

Repressed targets (1):
- CDH1 (YGL003C), Cdh1p: Western blot
